RHEA:79511: Oxidoreductases; Acting on the CH-CH group of donors; With NAD(+) or NADP(+) as acceptor

Enzyme classification: EC 1.3.1.130, Oxidoreductases; Acting on the CH-CH group of donors; With NAD(+) or NADP(+) as acceptor
Equation: dihydroferulate + NAD(+) = (E)-ferulate + NADH + H(+)
Left side:
- dihydroferulate: CHEBI:133751; formula C10H11O4, charge -1; SMILES COc1cc(CCC(=O)[O-])ccc1O
- NAD(+) [NAD(1−)]: CHEBI:57540; formula C21H26N7O14P2, charge -1; SMILES NC(=O)c1ccc[n+]([C@@H]2O[C@H](COP(=O)([O-])OP(=O)([O-])OC[C@H]3O[C@@H](n4cnc5c(N)ncnc54)[C@H](O)[C@@H]3O)[C@@H](O)[C@H]2O)c1
Right side:
- (E)-ferulate [trans-ferulate]: CHEBI:29749; formula C10H9O4, charge -1; SMILES COc1cc(/C=C/C(=O)[O-])ccc1O
- NADH [NADH(2−)]: CHEBI:57945; formula C21H27N7O14P2, charge -2; SMILES NC(=O)C1=CN([C@@H]2O[C@H](COP(=O)([O-])OP(=O)([O-])OC[C@H]3O[C@@H](n4cnc5c(N)ncnc54)[C@H](O)[C@@H]3O)[C@@H](O)[C@H]2O)C=CC1
- H(+) [hydron]: CHEBI:15378; formula H, charge 1; SMILES [H+]
Reaction SMILES (left to right): COC1=CC(CCC(=O)[O-])=CC=C1O.NC(=O)C1=CC=C[N+]([C@@H]2O[C@H](COP(=O)([O-])OP(=O)([O-])OC[C@H]3O[C@@H](N4C=NC5=C4N=CN=C5N)[C@H](O)[C@@H]3O)[C@@H](O)[C@H]2O)=C1>>COC1=C(O)C=CC(/C=C/C(=O)[O-])=C1.NC(=O)C1=CN([C@@H]2O[C@H](COP(=O)([O-])OP(=O)([O-])OC[C@H]3O[C@@H](N4C=NC5=C4N=CN=C5N)[C@H](O)[C@@H]3O)[C@@H](O)[C@H]2O)C=CC1.[H+]
Status: approved, chemically balanced.
Cross-references: MetaCyc RXN-25610

Enzymes curated in Swiss-Prot (1 proteins, 1 organisms):
- Vibrio ruber (strain DSM 16370 / JCM 11486 / BCRC 17186 / CECT 7878 / LMG 23124 / VR1): crdB, NADH:(hydroxy)cinnamate reductase subunit CrdB (A0A1R4LHH9; physiological direction right-to-left; experimental; PMID:38622093)

Literature: PMID:29776925, PMID:39521943, PMID:38622093
